Molecular characterization of both transesterification reactions of the group II intron circularization pathway
Molecular characterization of both transesterification reactions of the group II intron circularization pathway. Félix LaRoche-Johnston, et al. Nucleic Acids Res. 2021 Jul 9;49(12):6996-7010. PMC8266578, F6

The 3′OH that initiates the second nucleophilic attack of the group II intron circularization pathway is selected by a molecular ruler. (A) The 3′ ends of circularization intermediates were identified by 3′ RACE. Free intron 3′ ends were amplified by RT-PCR from L. lactis total RNA extracts. Intron 3′ ends were identified by first extending the intron RNA with a poly(A) tail followed by the synthesis of cDNA with an oligo dT. The RNA strand was removed by an RNAse H treatment and the single-strand DNA amplified by PCR. The same procedure was repeated for all constructs but extending a poly(U) instead of a poly(A) tail at the 3′ end of the intron (). (B) The nucleotides present at the circularization junction of released intron circles were identified by RT-PCR. The primers used are represented by grey (RT) and black (PCR) arrows. The absence of the branch point A residue is illustrated by an empty circle. (C) The 3′ splice site of five Ll.LtrB-ΔA constructs is depicted showing the last stem of DVI attached to E2 (boxed sequence). One or two nucleotides were removed [Ll.LtrB-ΔA(−A), Ll.LtrB-ΔA(−AC)] or added [Ll.LtrB-ΔA(+A), Ll.LtrB-ΔA(+AA)] to the linker between DVI and E2 of Ll.LtrB-ΔA. Vertical lines represent free 3′ ends identified by 3′ RACE (A), while the nucleotides found at circularization junctions (B) are shown as percentages. The most represented sequences at the circularization junction mostly correspond for all the intron variants studied to the third nucleotide from the bottom of the DVI stem (red nucleotide). (D) Molecular details of both steps of the group II intron circularization pathway for the Ll.LtrB-ΔA construct. Prior to the initiation of the first step of the circularization pathway, the unspliced intron recruits free E1 through specific base paring interactions between the intron EBS1/2 and the E1 IBS1/2 sequences (vertical lines). The first step of the pathway is initiated at the 3′ splice site of the pre-mRNA by the 3′OH of the recruited free E1 (step 1). The first transesterification reaction is not always accurate (step 1, dashed arrows) and generates circularization intermediates with different 3′ ends along with their corresponding ligated exons. Circularization intermediates with 5 and 6 nt from the base of the DVI stem (DVI + 5 nt, DVI + 6 nt) were identified by 3′ RACE (C, vertical lines). Next, the favoured nucleophile to initiate the second transesterification reaction is the 3′OH of the third nucleotide after the base of the DVI stem (DVI + 3 nt) (step 2, dashed arrow). The great majority of the Ll.LtrB-ΔA released circles (95%) have an extra C at the circularization junction and were generated by the circularization intermediate with 3 nt after DVI. The 3′OH of the third nucleotide seems to be at the optimal distance to be positioned within the intron active site. A small number of Ll.LtrB-ΔA released circles were generated from circularization intermediates with 2 nt (3%) and 4 nt (2%) after DVI. The 3′OH of the detected intermediates with 5 nt (CAU) and 6 nt (CAUA) after DVI is not used by the intron to initiate the second step of the pathway.
